Tricarboxylic acid cycle in Polynucleobacter asymbioticus (strain DSM 18221 / CIP 109841 / QLW-P1DMWA-1) (Polynucleobacter necessarius subsp. asymbioticus)

Class: Carbohydrate metabolism

Sub-pathway: succinate from succinyl-CoA (ligase route)
Step 1 of 1: Succinate--CoA ligase [ADP-forming] subunit beta, gene sucC (Pnuc_1831), UniProt A4SZY0, EC 6.2.1.5
  succinyl-CoA + ADP + phosphate => succinate + ATP + CoA [RHEA:17661]
  succinyl-CoA + GDP + phosphate => GTP + succinate + CoA [RHEA:22120]
  Cofactors: Mg(2+)
  Evidence for the pathway: by sequence model
